Sco-GEM: Methionine and Cysteine Metabolism
Organism: Streptomyces coelicolor A3(2)
2 reactions and 1 gene.
The model file names no subsystems; reactions are grouped by the subsystem or pathway that their identifiers have in BiGG, VMH, KEGG or MetaCyc, so a group may be only a fragment of its pathway.

reaction | equation | compartment | EC | gene rule | PMID
N-acetylcysteine synthase (putative acyl-transferase) | Acetyl-CoA + L-Cysteine -> N-Acetyl-L-Cysteine + CoA | cytoplasm | - | SCO5134 | -
N-acetylcysteine transport | N-Acetyl-L-Cysteine [cytoplasm] <-> N-Acetyl-L-Cysteine [extracellular] | several | - | - | -